Caption: Regulation of alternative splicing by signaling. The p38 kinase transduces stress signals to hnRNP A1 by the MAPK pathway. The Wnt signaling pathway, by regulating GSK3, phosphorylates and potentiates the activity of PSF by releasing the splicing regulator from the inhibitory complex with TRAP150. Growth factor signals activate both the Raf-MEK-ERK pathway to modify Sam68 and thePI3K-Akt pathway. Activated Akt binds to SRPKs and induces their release from the inhibitory heat shock complexes. This triggers nuclear translocation of SRPKs, which is antagonized by 14-3-3 proteins and enhanced by Hsp90. In the nucleus, SRPKs act in synergy with Clk to phosphorylate SR proteins. There is evidence suggesting that activated Akt may also regulate Clk in the nucleus. In addition, it is likely that signal transduction pathways highlighted here may induce post-translational modification of multiple splicing regulators, which may function in a combinatorial fashion to modulate splice site selection in the nucleus. The unique spectrum of splicing regulators, coupled with distinct activities of individual signaling pathways, may be responsible for specific splicing programs in different cell types or during development.
Paper: Regulation of Splicing by SR proteins and SR Protein-Specific Kinases. Zhihong Zhou, et al. Chromosoma. ;122(3):191-207. PMC3660409, F4
Pathway figure: Regulation of alternative splicing by signaling
